Pathway figure: DRUM: A New Framework for Metabolic Modeling under Non-Balanced Growth. Application to the Carbon Metabolism of Unicellular Microalgae
Paper: DRUM: A New Framework for Metabolic Modeling under Non-Balanced Growth. Application to the Carbon Metabolism of Unicellular Microalgae. Caroline Baroukh, et al. PLoS One. 2014;9(8):e104499. PMC4126706, F3

Caption: Central carbon metabolic network is composed of photosynthesis in the chloroplast, transport reaction from the chloroplast to cytosol, glycolysis, carbohydrate synthesis, citric acid cycle, pentose phosphate pathway, lipids synthesis, oxidative phosphorylation, protein, DNA, RNA, chlorophyll and biomass synthesis. Photosynthesis is decomposed into two steps: the light step, which generates energy (ATP and NADPH) and oxygen using light and water and the dark step, which uses the generated energy to incorporate carbon dioxide. The end-product of photosynthesis is a 3 carbon sugar (here glyceraldehyde 3-phoshate written GAP), exported to the cytosol. GAP is situated in the center of glycolysis, and splits it into two parts: upper glycolysis and lower glycolysis. Upper glycolysis generates glucose 6-phosphate (G6P), which is then either invested for carbohydrates synthesis or in the pentose phosphate pathway to generate NADPH. Lower glycolysis generates phosphoenolpyruvate (PEP), which is then invested either in lipids synthesis or in the citric acid cycle, which produces necessary intermediate metabolites for proteins, DNA, RNA, chlorophyll and biomass synthesis. Cofactors (FADH, NADH) generated by citric acid cycle are transformed into energy (ATP) thanks to oxidative phosphorylation.
